# ferric-chelate reductase [NAD(P)H]
EC 1.16.1.10
Class: Oxidoreductases > Oxidizing metal ions > With NAD+ or NADP+ as acceptor
Systematic name: Fe(II)-siderophore:NAD(P)+ oxidoreductase
Also called: ferric reductase (ambiguous)

Reaction:
  2 Fe(II)-siderophore + NAD(P)+ + H+ = 2 Fe(III)-siderophore + NAD(P)H

Substrates:
  Fe(II)-siderophore; NAD+; NADP+; H+

Products:
  Fe(III)-siderophore; NADH; NADPH

Comment:
  A flavoprotein. The enzyme catalyses the reduction of bound ferric iron in a variety of iron chelators (siderophores), resulting in the release of ferrous iron. The enzyme from the hyperthermophilic archaeon Archaeoglobus fulgidus is not active with uncomplexed Fe(III). cf. EC 1.16.1.7, ferric-chelate reductase (NADH) and EC 1.16.1.9, ferric-chelate reductase (NADPH).

Orthologs:
  ferric-chelate reductase [NAD(P)H] (feR, K18915)

History:
  EC 1.16.1.10 created 2014

References:
  Vadas A et al. Identification and characterization of a novel ferric reductase from the hyperthermophilic Archaeon Archaeoglobus fulgidus. J Biol Chem 274:36715-21 (1999) PMID:10593977
  Chiu HJ et al. Crystal structures of a novel ferric reductase from the hyperthermophilic archaeon Archaeoglobus fulgidus and its complex with NADP+. Structure 9:311-9 (2001) PMID:11525168
